Reactions and enzymes of one metabolic pathway
1. NADH + ubiquinone + 6 H+[side 1] = NAD+ + ubiquinol + 7 H+[side 2]
   enzyme: NADH:ubiquinone reductase (H+-translocating) (EC 7.1.1.2) [Homo sapiens NDUFS1, NDUFS2, NDUFS3, NDUFS7, NDUFS8, NDUFV1, NDUFV2, MT-ND1, MT-ND2, MT-ND3, MT-ND4L, MT-ND4; Mus musculus Ndufs1, Ndufs2, Ndufs3, Ndufs7, Ndufs8, Ndufv1, Ndufv2, Mtnd1, mt-Nd2, mt-Nd3, Mtnd4l, Mtnd4; Arabidopsis thaliana At1g79010, At1g16700, EMB1467, NAD7, NAD9, At5g11770, At5g08530, At4g02580, ND1, ND2, ND3, ND4L; Bacillus subtilis subsp. subtilis str. 168 ahpF]; NADH:ubiquinone reductase (Na+-transporting) (EC 7.2.1.1); NADPH dehydrogenase (quinone) (EC 1.6.5.10) [Homo sapiens CBR3, CBR4; Mus musculus Cbr3, Cbr4; Escherichia coli K-12 mdaB, nfsA]; NADH dehydrogenase (quinone) (EC 1.6.5.11); NAD(P)H dehydrogenase (quinone) (EC 1.6.5.2) [Homo sapiens NQO1; Mus musculus Nqo1; Escherichia coli K-12 chrR, kefF, kefG, nfsB, wrbA, qorB; Arabidopsis thaliana FQR1, At4g27270, At4g36750, At5g58800, NQR]; NADH:quinone reductase (non-electrogenic) (EC 1.6.5.9) [Saccharomyces cerevisiae S288C NDE1, NDE2, NDI1; Escherichia coli K-12 ndh; Arabidopsis thaliana NDA1, NDA2, NDB1, NDB2, NDB3, NDB4, NDC1]; NADH dehydrogenase (EC 1.6.99.3); dihydrolipoyl dehydrogenase (EC 1.8.1.4) [Homo sapiens DLD; Mus musculus Dld; Saccharomyces cerevisiae S288C LPD1; Escherichia coli K-12 lpdA; Arabidopsis thaliana LPD1, LPD2; Bacillus subtilis subsp. subtilis str. 168 pdhD, bfmBC, acoL]; alcohol dehydrogenase (EC 1.1.1.1) [Homo sapiens ADH1A, ADH1B, ADH1C, ADH6, ADH7, ADH5; Mus musculus Adh1, Adh7, Adh5; Saccharomyces cerevisiae S288C ADH1, ADH2, ADH3, ADH4, ADH5, SFA1; Escherichia coli K-12 yiaY, adhE, adhP, eutG, frmA; Arabidopsis thaliana ADH1, At1g22430, At1g22440, At1g32780, At1g64710, At4g22110, At5g24760, At5g42250, ADH2]
   note: natural substrates, multi-step reaction
   ids: KEGG R02163; MetaCyc NADH-DEHYDROG-A-RXN,RXN0-5330; SABIO-RK 11397,566; BRENDA BR36921,BS377313
2. succinate + ubiquinone = fumarate + ubiquinol
   enzyme: succinate dehydrogenase (EC 1.3.5.1) [Homo sapiens SDHA, SDHB; Mus musculus Sdha, Sdhb; Saccharomyces cerevisiae S288C SDH1, SDH2, YJL045W; Escherichia coli K-12 frdA, frdB, sdhA, sdhB; Arabidopsis thaliana SDH1-1, SDH1-2, SDH2-1, SDH2-2, SDH2-3; Bacillus subtilis subsp. subtilis str. 168 sdhA, sdhB]
   note: natural substrates
   ids: MetaCyc SUCCINATE-DEHYDROGENASE-UBIQUINONE-RXN; SABIO-RK 11395,11396,258; BRENDA BS258746,BS406705
3. H+ + dioxygen + reduced c-type cytochrome = H+ + H2O + oxidized c-type cytochrome
   enzyme: cytochrome-c oxidase (EC 7.1.1.9) [Homo sapiens MT-CO1, MT-CO2, MT-CO3; Mus musculus Mtco1, Mt-co2, mt-Co3; Saccharomyces cerevisiae S288C COX1, COX2, COX3; Arabidopsis thaliana COX1, COX2, COX3; Bacillus subtilis subsp. subtilis str. 168 ctaD, ctaC, ctaE, ctaF]
   note: natural substrates, generic, protein
   ids: MetaCyc CYTOCHROME-C-OXIDASE-RXN
4. ubiquinol + oxidized c-type cytochrome = H+ + ubiquinone + reduced c-type cytochrome
   enzyme: quinol-cytochrome-c reductase (EC 7.1.1.8) [Homo sapiens CYC1, UQCRFS1; Mus musculus Cyc1, Uqcrfs1; Saccharomyces cerevisiae S288C CYT1, COB, RIP1; Arabidopsis thaliana UCR1-1, UCR1-2]
   note: natural substrates, generic, protein
   ids: MetaCyc 1.10.2.2-RXN
Gene names in square brackets are Swiss-Prot proteins with that EC number.

Pathway: aerobic respiration I (cytochrome c) (MetaCyc pathway; reactions matched in BKMS-react)